A KEGG ortholog group

## Reactions catalysed
Trimethylamine + 2 Ferricytochrome c + H2O <=> Trimethylamine N-oxide + 2 Ferrocytochrome c + 2 H+ (R02560)

## Pathways
Methane metabolism (map00680)
Metabolic pathways (map01100)
Microbial metabolism in diverse environments (map01120)
Two-component system (map02020)

## Functional classification
KEGG Orthology (KO) > Brite Hierarchies > Protein families: signaling and cellular processes > Transporters
Enzymes > 1. Oxidoreductases > 1.7  Acting on other nitrogenous compounds as donors > 1.7.2  With a cytochrome as acceptor > 1.7.2.3  trimethylamine-N-oxide reductase
Transporters > Other transporters > Transmembrane electron carriers

Name of this ortholog: trimethylamine-N-oxide reductase (cytochrome c)
KEGG ortholog K07811
Symbol: torA
EC: 1.7.2.3

## Genes in model organisms
Escherichia coli K-12 MG1655: torA

## Cross-references
COG: COG0243
GO: 0050626
TC: 5.A.3.4

## References
Dos Santos JP et al. Molecular analysis of the trimethylamine N-oxide (TMAO) reductase respiratory system from a Shewanella species. J Mol Biol 284:421-33 (1998) PMID:9813127
Czjzek M et al. Crystal structure of oxidized trimethylamine N-oxide reductase from Shewanella massilia at 2.5 A resolution. J Mol Biol 284:435-47 (1998) PMID:9813128
